MNXR103914: RE3464

Reaction: alpha-tocotrienol (MNXM10684) + H(+) (MNXM1) + O2 (MNXM735438) + NADPH (MNXM738702) = 13'-hydroxy-alpha-tocotrienol (MNXM33318) + NADP(+) (MNXM5) + H2O (WATER)
Mass and charge balanced.
Compounds:
- alpha-tocotrienol (MNXM10684; chebi:33270), C29H44O2, charge 0, SMILES CC(C)=CCC/C(C)=C/CC/C(C)=C/CC[C@]1(C)CCC2=C(C)C(O)=C(C)C(C)=C2O1
- H(+) (MNXM1; mnx:PROTON), H, charge 1, SMILES [H+]
- O2 (MNXM735438; chebi:15379), O2, charge 0, SMILES O=O
- NADPH (MNXM738702; chebi:57783), C21H26N7O17P3, charge -4, SMILES NC(=O)C1=CN([C@@H]2O[C@H](COP(=O)([O-])OP(=O)([O-])OC[C@H]3O[C@@H](N4C=NC5=C4N=CN=C5N)[C@H](OP(=O)([O-])[O-])[C@@H]3O)[C@@H](O)[C@H]2O)C=CC1
- 13'-hydroxy-alpha-tocotrienol (MNXM33318; chebi:145208), C29H44O3, charge 0, SMILES CC1=C(C)C2=C(CC[C@@](C)(CC/C=C(/C)CC/C=C(\C)CC/C=C(/C)CO)O2)C(C)=C1O
- NADP(+) (MNXM5; chebi:58349), C21H25N7O17P3, charge -3, SMILES NC(=O)C1=CC=C[N+]([C@@H]2O[C@H](COP(=O)([O-])OP(=O)([O-])OC[C@H]3O[C@@H](N4C=NC5=C4N=CN=C5N)[C@H](OP(=O)([O-])[O-])[C@@H]3O)[C@@H](O)[C@H]2O)=C1
- H2O (WATER; mnx:WATER), H2O, charge 0, SMILES [H]O[H]

The same reaction in each source database:
- BiGG RE3464C (RE3464): H2O H2O + Nicotinamide adenine dinucleotide phosphate + 13'-hydroxy-alpha-tocotrienol = H+ + Nicotinamide adenine dinucleotide phosphate - reduced + O2 O2 + Alpha-Tocotrienol
- BiGG RE3464R (RE3464): H2O H2O + Nicotinamide adenine dinucleotide phosphate + 13'-hydroxy-alpha-tocotrienol = H+ + Nicotinamide adenine dinucleotide phosphate - reduced + O2 O2 + Alpha-Tocotrienol
- VMH RE3464C: O2 + h + Nicotinamide adenine dinucleotide phosphate - reduced + alpha-tocotrienol => Water + Nicotinamide adenine dinucleotide phosphate + 13-hydroxy-alpha-tocotrienol
- VMH RE3464R: O2 + h + Nicotinamide adenine dinucleotide phosphate - reduced + alpha-tocotrienol => Water + Nicotinamide adenine dinucleotide phosphate + 13-hydroxy-alpha-tocotrienol
